Relations of Homo sapiens AHCY in PathBank, through Pathway Commons
The pairs below are inferred automatically from reactions and complexes. Any citations are for those, not for the pair itself.

AHCY catalyses a step that follows the step catalysed by AS3MT [PMID 9586999, 12590576, 15024124, 16407288]; ASMT [PMID 2596825, 7989373, 8397829, 8574683, 9586999, 12590576 and 3 more]; CARNMT1 [PMID 9586999, 12590576, 15024124, 23705015, 24137022, 26001783]; COMT [PMID 1847521, 2596825, 6693904, 7057187, 7082642, 7703232 and 10 more]; GNMT [PMID 1711890, 2596825, 7305945, 9586999, 10843803, 11810299 and 4 more]; INMT [PMID 2596825, 2897456, 3350800, 9586999, 10552930, 12590576 and 2 more]; NNMT [PMID 1711890, 2596825, 7305945, 8182091, 8575745, 9586999 and 6 more]; PNMT [PMID 2596825, 3372503, 9586999, 11900856, 12590576, 13863458 and 2 more]; TPMT [PMID 657528, 2585022, 2758725, 4304985, 7682415, 8316220 and 15 more].
AHCY catalyses a step that precedes the step catalysed by ADA [PMID 2596825, 6947796, 12381379, 12590576, 15016824, 18769049]; PNP [PMID 2596825, 6087295, 9305963, 12590576].